ARHGAP11A (Rho GTPase activating protein 11A)
Signalling relations curated in SPIKE. Organism: Homo sapiens.

Interacts with: SFN [PMID 15778465]